Non-coding RNA expression profile alteration leads to Apoptosis
Key event relationship 2671, AOP-Wiki
Upstream event: Non-coding RNA expression profile alteration
Downstream event: Apoptosis

Part of:
- Adverse outcome pathway of PM-induced respiratory toxicity (AOP 452)